Reaction: 1,2-Diacylglycerol-Ld-Pe-Pool + (phosphoethanolaminyl-mannosyl),(phosphoethanolaminyl)-dimannosyl-glucosaminyl-acylphosphatidylinositol (H7') = phosphatidylethanolamine + Phosphoethanolaminyl-trimannosyl-glucosaminyl-acylphosphatidylinositol (H6')
Not balanced or not checked.
Compounds:
- 1,2-Diacylglycerol-Ld-Pe-Pool (MNXM1089007; biggM:HC02057), C5H6O5*2, charge 0, SMILES [*]C(=O)OCC(CO)OC([*])=O
- (phosphoethanolaminyl-mannosyl),(phosphoethanolaminyl)-dimannosyl-glucosaminyl-acylphosphatidylinositol (H7') (MNXM9493; biggM:emem2gacpail_hs)
- phosphatidylethanolamine (MNXM115; chebi:16038), C7H12NO8P*2, charge 0, SMILES [*]C(=O)OCC(COP(=O)(O)OCCN)OC([*])=O
- Phosphoethanolaminyl-trimannosyl-glucosaminyl-acylphosphatidylinositol (H6') (MNXM9024; biggM:em3gacpail_hs)

The same reaction in each source database:
- BiGG: (phosphoethanolaminyl-mannosyl),(phosphoethanolaminyl)-dimannosyl-glucosaminyl-acylphosphatidylinositol (H7') + 1,2-Diacylglycerol-Ld-Pe-Pool = Phosphoethanolaminyl-trimannosyl-glucosaminyl-acylphosphatidylinositol (H6') + Phosphatidylethanolamine (homo sapiens)

Names: HMR 8395

Source identifiers: BiGG HMR_8395
MetaNetX MNXR158856
